Organism: Homo sapiens

Receptors in cell-cell communication lists:
CDH7 (Cadherin-7): listed by OmniPath ligrecextra

Ligand: M0R343